Inhibition, Feeding leads to Increase, Mortality
Key event relationship 3087, AOP-Wiki
Upstream event: Inhibition, Feeding
Downstream event: Increase, Mortality

Part of:
- Neuron defect induced early behavioral change (AOP 471)